Relations of Homo sapiens HTR7 in PathBank, through Pathway Commons
These relations were computed from reaction records, so a cited paper may support only one of the underlying steps.

HTR7 catalyses a step that precedes the step catalysed by AANAT; IDO1; INMT; KMO.